Disease: Congenital hypotrichosis with juvenile macular dystrophy
KEGG disease H00785
Category: Congenital malformation

Hypotrichosis with juvenile macular dystrophy (HJMD) is a rare autosomal recessive disorder characterized by sparse scalp hair from birth and resulting hair loss associated with progressive macular degeneration leading to blindness not later than the third decade of life. The causative gene is CDH3 encoding P-cadherin.

[Genes]
CDH3 (cadherin 3)

[Pathways]
Cell adhesion molecule (CAM) interaction (hsa04514)
Cadherin signaling (hsa04519)

[Networks]
Cadherin signaling (nt06549)

[Classification]
Human diseases in ICD-11 classification > 20 Developmental anomalies > Multiple developmental anomalies or syndromes > LD27  Syndromes with skin or mucosal anomalies as a major feature
Pathway-based classification of diseases > Cellular processes > nt06549  Cadherin signaling

[Cross-references]
ICD-11: LD27.Y
MeSH: C537698
OMIM: 601553

[References]
Souied E et al. Unusual association of juvenile macular dystrophy with congenital hypotrichosis: occurrence in two siblings suggesting autosomal recessive inheritance. Ophthalmic Genet 16:11-5 (1995) PMID:7648037
Indelman M et al. Molecular basis of hypotrichosis with juvenile macular dystrophy in two siblings. Br J Dermatol 153:635-8 (2005) doi:10.1111/j.1365-2133.2005.06734.x
Indelman M et al. A missense mutation in CDH3, encoding P-cadherin, causes hypotrichosis with juvenile macular dystrophy. J Invest Dermatol 119:1210-3 (2002) doi:10.1046/j.1523-1747.2002.19528.x
